Survival pathways controlled by Tax
Anti-Apoptotic Effect of Tax: An NF-κB Path or a CREB Way?. Daniela Saggioro. Viruses. 2011 Jul;3(7):1001-1014. PMC3185786, F1

Survival pathways controlled by Tax. A growing body of evidence suggests that the anti-apoptotic effect of Tax is mediated by the activation of distinct signaling cascades, including NF-κB, PI3K/Akt and MEK/ERK1/2. Both canonical and non-canonical NF-κB pathways are activated by Tax, and control the expression of numerous survival genes; the PI3K/Akt pathway, also activated by Tax, acts by inhibiting the pro-apoptotic protein Bad, by activating the NF-κB pathway and inducing CREB phosphorylation; the Raf/MEK/ERK1/2 pathway is engaged by Tax through Ras activation. RasGTP can also induce PI3K activation; down modulation of PTEN expression by Tax leads to both Akt activation and increased levels of phosphorylated CREB in the nucleus.

Text mining of the figure suggests these Homo sapiens genes: PTEN, RAF1, RELA
